HIC1 (Homo sapiens): relations recorded in Comparative Toxicogenomics Database
Gene-to-gene relations here were derived automatically, often by joining two papers through a shared chemical. They need not mean that one gene acts on the other.

HIC1 has its expression controlled by E2F1 [PMID 19491197]; INS [PMID 28628672]; TGFB1 [PMID 21768398, 30165855].
HIC1 is affected by (-)-demecolcine [PMID 23649840]; 17beta-estradiol [PMID 30165855]; 2,3,7,8-tetrachlorodibenzodioxine [PMID 20159946, 27913140, 33387578]; 3-isobutyl-1-methyl-7H-xanthine [PMID 28628672]; 4,4'-sulfonyldiphenol [PMID 31601247]; 5-aza-2'-deoxycytidine [PMID 19440673]; BKM120 [PMID 36139627]; CD437 [PMID 12958071]; Delta(9)-tetrahydrocannabinol [PMID 29691375]; N(alpha)-methyl-L-tryptophan [PMID 31054353]; N-Nitrosopyrrolidine [PMID 32234424]; S-(1,2-dichlorovinyl)-L-cysteine [PMID 35811015]; Vincristine [PMID 23649840]; all-trans-retinoic acid [PMID 17218384, 23724009, 33167477]; benzo[a]pyrene [PMID 20064835, 27901495, 30453624, 32234424, 32417428]; benzo[a]pyrene diol epoxide I [PMID 20382639]; benzophenanthridine [PMID 23117580]; bisphenol A [PMID 26363213, 30816183, 34947998]; bisphenol F [PMID 28628672, 31601247]; cadmium sulfate [PMID 18654764]; cisplatin [PMID 27392435]; cobalt dichloride [PMID 18654764]; dexamethasone [PMID 28628672]; doxorubicin [PMID 29803840]; etoposide [PMID 19491197].
HIC1 is affected by folic acid [PMID 28752528]; formaldehyde [PMID 27905399]; fulvestrant [PMID 31601247]; indometacin [PMID 28628672]; lead(II) chloride [PMID 18654764]; lipopolysaccharide [PMID 35811015]; methylisothiazolinone [PMID 31629900]; progesterone [PMID 21768398]; propanal [PMID 26079696]; silicon dioxide [PMID 34973136]; sodium arsenite [PMID 34032870]; sotorasib [PMID 36139627]; testosterone [PMID 33359661]; trametinib [PMID 36139627]; urethane [PMID 28818685]; valproic acid [PMID 29154799].
HIC1 is in a complex with E2F1.